A human disease entry

Genes:
- (FPLD1) NOTCH3 (notch receptor 3)
- (FPLD2) LMNA (lamin A/C)
- (FPLD3) PPARG (peroxisome proliferator activated receptor gamma)
- (FPLD4) PLIN1 (perilipin 1)
- (FPLD5) CIDEC (cell death inducing DFFA like effector c)
- (FPLD6) LIPE (lipase E, hormone sensitive type)
- (FPLD7) CAV1 (caveolin 1)
- (FPLD8) ADRA2A (adrenoceptor alpha 2A)
- (FPLD9) PLAAT3 (phospholipase A and acyltransferase 3)
- (APLD) LMNB2 (lamin B2)
- AKT2 (AKT serine/threonine kinase 2)

Pathways:
- Cytoskeleton in muscle cells (hsa04820)
- Neuroactive ligand signaling (hsa04082)
- Apoptosis (hsa04210)
- Apelin signaling pathway (hsa04371)
- AMPK signaling pathway (hsa04152)
- Regulation of lipolysis in adipocytes (hsa04923)
- PPAR signaling pathway (hsa03320)

Networks:
- Cytoskeleton in muscle cells (nt06539)
- Neuroactive ligand signaling (nt06544)

The disease described above: Familial partial lipodystrophy
KEGG disease H00420
Category: Inherited metabolic disorder

Familial partial lipodystrophy (FPL) is a rare autosomal dominant disorder characterized by variable loss of body fat from the extremities as well as from the truncal region. LMNA, PPARG and AKT2 have been identified in association with FPL. However, it is not yet known how these genes cause the disorder. Besides them, additional loci are likely as many FPL patients do not reveal any mutations in these genes. LMNA mutations may affect nuclear function, and may be involved in apoptosis and premature cell death of adipocytes, thus causing lipodystrophy. PPARG, PLIN1, and AKT2 are regulators of adipocyte differentiation. AKT2 is also involved in postreceptor insulin signaling. Thus, mutations in these three genes could result in lipodystrophy. The reason why loss of fat is restricted to partial areas remains unknown. Recently, novel autosomal recessive causes of partial lipodystrophy were reported.

Parent group:
- Lipodystrophy

Subgroups:
- Kobberling-type lipodystrophy (FPLD1)
- Dunnigan-type lipodystrophy (FPLD2)
- Dunnigan-like lipodystrophy (FPLD3)
- Acquired partial lipodystrophy (APLD)
- AKT2 associated lipodystrophy

Classification:
- Human diseases in ICD-11 classification > 05 Endocrine, nutritional or metabolic diseases > Endocrine diseases > Other disorders of glucose regulation or pancreatic internal secretion > 5A44  Insulin-resistance syndromes
- Pathway-based classification of diseases > Signal transduction > nt06544  Neuroactive ligand signaling
- Pathway-based classification of diseases > Cellular processes > nt06539  Cytoskeleton in muscle cells

Cross-references:
- ICD-11: 5A44
- MeSH: D052496
- OMIM: 608600 151660 604367 613877 615238 615980 606721 620679 620683 608709

References:
- Simha V and Garg A. Inherited lipodystrophies and hypertriglyceridemia. Curr Opin Lipidol 20:300-8 (2009) doi:10.1097/MOL.0b013e32832d4a33
- Garg A and Agarwal AK. Lipodystrophies: disorders of adipose tissue biology. Biochim Biophys Acta 1791:507-13 (2009) doi:10.1016/j.bbalip.2008.12.014
- Bhayana S and Hegele RA. The molecular basis of genetic lipodystrophies. Clin Biochem 35:171-7 (2002) doi:10.1016/S0009-9120(02)00297-7
- Garg A et al. Gain of Function NOTCH3 Variants Cause Familial Partial Lipodystrophy Due to Activation of Senescence Pathways. Diabetes 74:427-438 (2025) PMID:39652711 [FPLD1]
- Cao H and Hegele RA. Nuclear lamin A/C R482Q mutation in canadian kindreds with Dunnigan-type familial partial lipodystrophy. Hum Mol Genet 9:109-12 (2000) PMID:10587585 [FPLD2]
- Barroso I et al. Dominant negative mutations in human PPARgamma associated with severe insulin resistance, diabetes mellitus and hypertension. Nature 402:880-3 (1999) PMID:10622252 [FPLD3]
- Gandotra S et al. Perilipin deficiency and autosomal dominant partial lipodystrophy. N Engl J Med 364:740-8 (2011) PMID:21345103 [FPLD4]
- Rubio-Cabezas O et al. Partial lipodystrophy and insulin resistant diabetes in a patient with a homozygous nonsense mutation in CIDEC. EMBO Mol Med 1:280-7 (2009) PMID:20049731 [FPLD5]
- Albert JS et al. Null mutation in hormone-sensitive lipase gene and risk of type 2 diabetes. N Engl J Med 370:2307-2315 (2014) PMID:24848981 [FPLD6]
- Cao H et al. Heterozygous CAV1 frameshift mutations (MIM 601047) in patients with atypical partial lipodystrophy and hypertriglyceridemia. Lipids Health Dis 7:3 (2008) PMID:18237401 [FPLD7]
- Garg A et al. Whole-exome sequencing identifies ADRA2A mutation in atypical familial partial lipodystrophy. JCI Insight 1:e86870 (2016) PMID:27376152 [FPLD8]
- Schuermans N et al. Loss of phospholipase PLAAT3 causes a mixed lipodystrophic and neurological syndrome due to impaired PPARgamma signaling. Nat Genet 55:1929-1940 (2023) PMID:37919452 [FPLD9]
- Hegele RA et al. Sequencing of the reannotated LMNB2 gene reveals novel mutations in patients with acquired partial lipodystrophy. Am J Hum Genet 79:383-9 (2006) PMID:16826530 [APLD]
- Semple RK et al. Postreceptor insulin resistance contributes to human dyslipidemia and hepatic steatosis. J Clin Invest 119:315-22 (2009) PMID:19164855 [AKT2]
